References for The Mammalian Reovirus Pre-forming Peptide, Mu-1 (Mu-1) Family (TC 1.A.60)

Agosto, M.A., T. Ivanovic, and M.L. Nibert. (2006). Mammalian reovirus, a nonfusogenic nonenveloped virus, forms size-selective pores in a model membrane. Proc. Natl. Acad. Sci. U.S.A. 103: 16496-16501.